Fucoidan inhibits CCL22 production through NFKB pathway in M2 macrophages: a potential therapeutic strategy for cancer
Fucoidan inhibits CCL22 production through NF-κB pathway in M2 macrophages: a potential therapeutic strategy for cancer. Jia Sun, et al. Sci Rep. 2016;6:35855. PMC5075786, F6

Green arrow represents activation; truncated red line, inhibition. The dotted lines represent the non-critical effect of AKT and p38-MAPK on fucoidan-mediated downregulation of CCL22.

Possible Homo sapiens genes, matched automatically to the figure's text: AKT1, AKT2, AKT3, RELA, SYT1, GORASP1, WNK1, CD40, ARHGEF7, ASCC1, H3P40, ADGRL2, CCDC80, DCLK2, ERVW-5
